Organism: Homo sapiens
Source: miRTarBase
Content: experimentally tested microRNA to target interactions; genes are those of the organism named

Weak evidence from HITS-CLIP, PMID 19536157 (3):
- PLEKHG4B (pleckstrin homology and RhoGEF domain containing G4B)
- STON2 (stonin 2)
- WIZ (WIZ zinc finger)

Weak evidence from HITS-CLIP, PMID 23313552 (4):
- ATP13A4 (ATPase 13A4)
- CHTOP (chromatin target of PRMT1)
- NXN (nucleoredoxin)
- PAK2 (p21 (RAC1) activated kinase 2)

Weak evidence from HITS-CLIP, PMID 23824327 (12):
DCTN3, EEIG2, FMO4, HEMGN, MGAT4C, RASGEF1B, RBM43, SDHAF2, SIRPA, TMEM151B, UGT2B28, ZKSCAN4

Weak evidence from HITS-CLIP, PMID 27418678 (1):
- PAX3 (paired box 3)

Weak evidence from PAR-CLIP, PMID 20371350 (3):
LANCL1 RIMBP3C SOX4

Weak evidence from PAR-CLIP, PMID 21572407 (3):
- GLO1 (glyoxalase I)
- TVP23B (trans-golgi network vesicle protein 23 homolog B)
- TVP23C (trans-golgi network vesicle protein 23 homolog C)

Weak evidence from PAR-CLIP, PMID 22012620 (1):
- IKZF5 (IKAROS family zinc finger 5)

Weak evidence from PAR-CLIP, PMID 22100165 (2):
- ASCC1 (activating signal cointegrator 1 complex subunit 1)
- ZNF70 (zinc finger protein 70)

Weak evidence from PAR-CLIP, PMID 22291592 (2):
GOLGA6L10 GOLGA6L4

Weak evidence from PAR-CLIP, PMID 23446348 (2):
ESPL1 PDE10A

Weak evidence from PAR-CLIP, PMID 23592263 (5):
- BCL2L1 (BCL2 like 1)
- DLG5 (discs large MAGUK scaffold protein 5)
- KANSL1 (KAT8 regulatory NSL complex subunit 1)
- MYLIP (myosin regulatory light chain interacting protein)
- U2AF1 (U2 small nuclear RNA auxiliary factor 1)

Weak evidence from PAR-CLIP, PMID 26701625 (3):
REPIN1, TRIB1, POFUT4

microRNA: hsa-miR-1287-3p
